UDP-N-acetyl-alpha-D-glucosamine biosynthesis in Rhodococcus opacus (strain B4)

Class: Nucleotide-sugar biosynthesis

Sub-pathway: N-acetyl-alpha-D-glucosamine 1-phosphate from alpha-D-glucosamine 6-phosphate (route II)
Step 2 of 2: Bifunctional protein GlmU, gene glmU (ROP_57890), UniProt C1AY41, EC 2.7.7.23, 2.3.1.157
  alpha-D-glucosamine 1-phosphate + acetyl-CoA = N-acetyl-alpha-D-glucosamine 1-phosphate + CoA + H(+) [RHEA:13725]
  N-acetyl-alpha-D-glucosamine 1-phosphate + UTP + H(+) = UDP-N-acetyl-alpha-D-glucosamine + diphosphate [RHEA:13509]
  Cofactors: Mg(2+)
  Location: Cytoplasm
  Function: Catalyzes the last two sequential reactions in the de novo biosynthetic pathway for UDP-N-acetylglucosamine (UDP-GlcNAc). The C-terminal domain catalyzes the transfer of acetyl group from acetyl coenzyme A to glucosamine-1-phosphate (GlcN-1-P) to produce N-acetylglucosamine-1-phosphate (GlcNAc-1-P), which is converted into UDP-GlcNAc by the transfer of uridine 5-monophosphate (from uridine 5-triphosphate), a reaction catalyzed by the N-terminal domain.
  Evidence for the pathway: by sequence model

Sub-pathway: UDP-N-acetyl-alpha-D-glucosamine from N-acetyl-alpha-D-glucosamine 1-phosphate
Step 1 of 1: Bifunctional protein GlmU, gene glmU (ROP_57890), UniProt C1AY41, EC 2.7.7.23, 2.3.1.157
  alpha-D-glucosamine 1-phosphate + acetyl-CoA = N-acetyl-alpha-D-glucosamine 1-phosphate + CoA + H(+) [RHEA:13725]
  N-acetyl-alpha-D-glucosamine 1-phosphate + UTP + H(+) = UDP-N-acetyl-alpha-D-glucosamine + diphosphate [RHEA:13509]
  Cofactors: Mg(2+)
  Location: Cytoplasm
  Evidence for the pathway: by sequence model
